Pathways of serine metabolism in mammals
Resurgence of Serine: An Often Neglected but Indispensable Amino Acid. Satish C. Kalhan, et al. J Biol Chem. 2012 Jun 8;287(24):19786-19791. PMC3370164, F1

Pathways of serine metabolism in mammals. The pathways for the synthesis and metabolic fate of serine are shown. The intermediates in the pathways shown in blue are involved in the synthesis of serine, either from glucose via glycolysis or from the triose phosphate pool, where carbon is generated from citric acid cycle intermediates. The latter pathway involves PEPCK (step 1), which is a major cataplerotic enzyme in the synthesis of serine. The conversion of 3-phosphoglycerate to phosphohydroxypyruvate is catalyzed by the enzyme 3-phosphoglycerate dehydrogenase (step 2). The final steps in the synthesis of serine involve the transamination of phosphohydroxypyruvate to l-phosphoserine (step 3) and the conversion of l-phosphoserine into serine by phosphoserine phosphatase (step 4). The pathway involved in methyl group transfer is shown by the red arrows, and the transsulfuration pathway is shown in orange. OAA, oxalacetate; PEP, phosphoenolpyruvate; MS, methionine synthase; SAM, S-adenosylmethionine; SAH, S-adenosylhomocysteine; CβS, cystathionine β-synthase; CγL, cystathionine γ-lyase.
